D-myo-inositol (1,4,5)-trisphosphate degradation

Organism: Homo sapiens
Source: HumanCyc 17.1

Identifier: PWY-6363
Synonyms: D-myo-inositol (1,4,5)-trisphosphate degradation
Pathway class: Cyclitol Degradation
Evidence: computational, experimental
References: PMID 3010126

Summary:
D-myo-inositol (1,4,5)-trisphosphate is a secondary messenger molecule used in signal transduction and lipid signaling. It mediates the biological response of a large number of hormones and neurotransmitters in target cells by regulating calcium release from intracellular stores. D-myo-inositol (1,4,5)-trisphosphate is synthesized by hydrolysis of phosphatidylinositol 4,5-bisphosphate (PIP2), a phospholipid that is located in the plasma membrane, by the action of phospholipase C, as described in D-myo-inositol (1,4,5)-trisphosphate biosynthesis. Once formed, the levels of D-myo-inositol (1,4,5)-trisphosphate are tightly regulated by two mechanisms. In the first mechanism, which is described in this pathway, the compound is dephosphorylated in three successive steps, via D-myo-inositol (1,4)-bisphosphate and 1D-myo-inositol 4-monophosphate [PMID 6285891, 6095097], providing myo-inositol that can be recycled to the plasma membrane as phosphatidylinositol. In the second mechanism, D-myo-inositol (1,4,5)-trisphosphate is phosphorylated further to generate additional phosphoinositol compounds, many of which play key roles in various cellular processes (see D-myo-inositol (1,3,4)-trisphosphate biosynthesis).

Reaction steps:
1. H2O + D-myo-inositol (1,4,5)-trisphosphate => D-myo-inositol (1,4)-bisphosphate + phosphate (EC 3.1.3.56; 3.1.3.56-RXN)
   enzyme: inositol-1,4,5-trisphosphate 5-phosphatase, encoded by SYNJ2; evidence: experimental, PMID 9388224. Note: General Background The signalling activities of both D-myo-inositol (1,4,5)-trisphosphate and D-myo-inositol (1,3,4,5)-tetrakisphosphate are terminated by hydrolysis of their 5-phosphate groups. The inositol polyphosphate 5-phosphatases have been subdivided into four subgroups based on their size and substrate specificity [PMID 9038219, 9838104]. Type I enzymes hydrolyze only the water soluble D-myo-inositol (1,4,5)-trisphosphate and D-myo-inositol (1,3,4,5)-tetrakisphosphate [PMID 8198557, 8006039]. Type II enzymes also accept the insoluble phospholipids 1-phosphatidyl-1D-myo-inositol 3,4,5-trisphosphate and a 1-phosphatidyl-1D-myo-inositol 4,5-bisphosphate as substrates [PMID 7721860, 7556092]. Type III enzymes hydrolyze only phosphoinositides and inositol polyphosphates that have a 3-position phosphate group, such as 1-phosphatidyl-1D-myo-inositol 3,4,5-trisphosphate [PMID 7556092]. Type IV enzymes hydrolyze 1-phosphatidyl-1D-myo-inositol 3,5-bisphosphate, 1-phosphatidyl-1D-myo-inositol 3,4,5-trisphosphate, and a 1-phosphatidyl-1D-myo-inositol 4,5-bisphosphate D-myo-inositol (1,3,4,5)-tetrakisphosphate [PMID 9038219]. They do not accept water soluble cyclitols [PMID 10764818]. About This Protein synaptojanin 2 is an isoform of synaptojanin 1, a protein found in nerve terminals, which has a broader tissue distribution. The carboxyl-terminal proline-rich regions of the two isoforms bear little homology. Expression of synaptojanin 2 in COS7 cells produced a 140-kDa protein with inositol 5'-phosphatase actvity [PMID 9388224]. CHO cells transfected with synaptojanin 1 and 2 showed different subcellular localizations for the two isoforms: synaptojanin 2 was predominantly associated with the particulate fraction, while synaptojanin 1 was mainly in the soluble fraction of cell homogenates [PMID 9388224]. Synaptojanin 2 directly and specifically interacts with Rac1 in a GTP-dependent manner [PMID 11084340]. The protein has several alternatively spliced forms [PMID 9636665]. Both amphiphysin and endophilin, two partners synaptojanin 1, bind synaptojanin 2B2, whereas only amphiphysin binds synaptojanin 2B1. synaptojanin 2B1 is localized at nerve terminals in brain and at the spermatid manchette in testis [PMID 11498538].
   enzyme: D-myo-inositol (1,4,5)-trisphosphate 5-phosphatase, encoded by OCRL; evidence: experimental, PMID 7761412. Note: General Background The signalling activities of both D-myo-inositol (1,4,5)-trisphosphate and D-myo-inositol (1,3,4,5)-tetrakisphosphate are terminated by hydrolysis of their 5-phosphate groups. The inositol polyphosphate 5-phosphatases have been subdivided into four subgroups based on their size and substrate specificity [PMID 9038219, 9838104]. Type I enzymes hydrolyze only the water soluble D-myo-inositol (1,4,5)-trisphosphate and D-myo-inositol (1,3,4,5)-tetrakisphosphate [PMID 8198557, 8006039]. Type II enzymes also accept the insoluble phospholipids 1-phosphatidyl-1D-myo-inositol 3,4,5-trisphosphate and a 1-phosphatidyl-1D-myo-inositol 4,5-bisphosphate as substrates [PMID 7721860, 7556092]. Type III enzymes hydrolyze only phosphoinositides and inositol polyphosphates that have a 3-position phosphate group, such as 1-phosphatidyl-1D-myo-inositol 3,4,5-trisphosphate [PMID 7556092]. Type IV enzymes hydrolyze 1-phosphatidyl-1D-myo-inositol 3,5-bisphosphate, 1-phosphatidyl-1D-myo-inositol 3,4,5-trisphosphate, and a 1-phosphatidyl-1D-myo-inositol 4,5-bisphosphate D-myo-inositol (1,3,4,5)-tetrakisphosphate [PMID 9038219]. They do not accept water soluble cyclitols [PMID 10764818]. About This Protein Mutations linked to the disease oculocerebrorenal syndrome of Lowe (a rare X-linked disorder characterized by mental retardation, congenital cataracts, and Fanconi syndrome of the proximal renal tubules) led to the identification of the OCRL gene on the chromosomal region Xq25-26 [PMID 9048911, 8504307]. The encoded protein, which is highly homologous to HS05898 [PMID 1321346], was expressed in baculovirus-infected Sf9 insect cells and found to catalyze the reactions of a type II phospatidylinositol polyphosphate 5-phosphatase [PMID 7761412]. The OCRL protein has been found in the Golgi complex in fibroblasts [PMID 7573041] and in lysosomes in kidney proximal tubule cell lines of a patient with Lowe syndrome [PMID 9430698].
   enzyme: Phosphatidylinositol-3,4,5-trisphosphate 5-phosphatase 2, encoded by INPPL1. Note: General Background The signalling activities of both D-myo-inositol (1,4,5)-trisphosphate and D-myo-inositol (1,3,4,5)-tetrakisphosphate are terminated by hydrolysis of their 5-phosphate groups. The inositol polyphosphate 5-phosphatases have been subdivided into four subgroups based on their size and substrate specificity [PMID 9038219, 9838104]. Type I enzymes hydrolyze only the water soluble D-myo-inositol (1,4,5)-trisphosphate and D-myo-inositol (1,3,4,5)-tetrakisphosphate [PMID 8198557, 8006039]. Type II enzymes also accept the insoluble phospholipids 1-phosphatidyl-1D-myo-inositol 3,4,5-trisphosphate and a 1-phosphatidyl-1D-myo-inositol 4,5-bisphosphate as substrates [PMID 7721860, 7556092]. Type III enzymes hydrolyze only phosphoinositides and inositol polyphosphates that have a 3-position phosphate group, such as 1-phosphatidyl-1D-myo-inositol 3,4,5-trisphosphate [PMID 7556092]. Type IV enzymes hydrolyze 1-phosphatidyl-1D-myo-inositol 3,5-bisphosphate, 1-phosphatidyl-1D-myo-inositol 3,4,5-trisphosphate, and a 1-phosphatidyl-1D-myo-inositol 4,5-bisphosphate D-myo-inositol (1,3,4,5)-tetrakisphosphate [PMID 9038219]. They do not accept water soluble cyclitols [PMID 10764818]. About This Protein SHIP stand for SH2-containing inositol 5-phosphatase. The two SHIP isoforms SHIP1 and SHIP2 (encoded by HS09849 and HS09233, respectively) contain an N-terminal SH2 domain, a catalytic domain, and a C-terminal proline-rich region with consensus sites for SH3 domain interactions. Based on their substrate specificity, they are classified as type III enzymes [PMID 11274189]. SHIP2 was identified based on its similarity to SHIP1. Particularly high levels of SHIP2 were found in human heart, skeletal muscle and placenta [PMID 9367831]. SHIP2 was shown to play a predominant role in the control of insulin sensitivity. SHIP2 gene mutations are associated with type 2 diabetes in rats and humans [PMID 12086927]. Growth factors (including epidermal growth (EGF), platelet-derived growth factor (PDGF), nerve growth factor (NGF), and insulin-like growth factor-1 (IGF-1)) as well as insulin itself stimulate tyrosine phosphorylation of the SHIP2 protein [PMID 9660833]. SHIP2 was expressed in an active form both in Escherichia coli and in COS-7 cells [PMID 9824312].
   enzyme: inositol-1,4,5-trisphosphate 5-phosphatase, encoded by INPP5J; evidence: experimental, PMID 10593988. Note: The mammalian HS11950 gene was initially cloned from a rat brain cDNA library. The enzyme hydrolyzed phosphate at the D-5 position of D-myo-inositol (1,4,5)-trisphosphate, D-myo-inositol (1,3,4,5)-tetrakisphosphate, and a 1-phosphatidyl-1D-myo-inositol 4,5-bisphosphate, consistent with the substrate specificity of type II 5-phosphatase [PMID 10593988]. The enzyme was expressed in COS-7 cells fused to a Myc-epitope-tag and found to locate at ruffling membranes and in the cytoplasm [PMID 10593988]. An investigation of the human protein has not been performed yet.
   enzyme: inositol 1,4,5-trisphosphate 5-phosphatase, encoded by INPP5K; evidence: experimental, PMID 10753883. Note: General Background The signalling activities of both D-myo-inositol (1,4,5)-trisphosphate and D-myo-inositol (1,3,4,5)-tetrakisphosphate are terminated by hydrolysis of their 5-phosphate groups. The inositol polyphosphate 5-phosphatases have been subdivided into four subgroups based on their size and substrate specificity [PMID 9038219, 9838104]. Type I enzymes hydrolyze only the water soluble D-myo-inositol (1,4,5)-trisphosphate and D-myo-inositol (1,3,4,5)-tetrakisphosphate [PMID 8198557, 8006039]. Type II enzymes also accept the insoluble phospholipids 1-phosphatidyl-1D-myo-inositol 3,4,5-trisphosphate and a 1-phosphatidyl-1D-myo-inositol 4,5-bisphosphate as substrates [PMID 7721860, 7556092]. Type III enzymes hydrolyze only phosphoinositides and inositol polyphosphates that have a 3-position phosphate group, such as 1-phosphatidyl-1D-myo-inositol 3,4,5-trisphosphate [PMID 7556092]. Type IV enzymes hydrolyze 1-phosphatidyl-1D-myo-inositol 3,5-bisphosphate, 1-phosphatidyl-1D-myo-inositol 3,4,5-trisphosphate, and a 1-phosphatidyl-1D-myo-inositol 4,5-bisphosphate D-myo-inositol (1,3,4,5)-tetrakisphosphate [PMID 9038219]. They do not accept water soluble cyclitols [PMID 10764818]. About This Protein The cDNA encoding Skeletal muscle and Kidney-enriched Inositol Phosphatase (SKIP) was cloned and expressed in COS-7 cells [PMID 10753883]. The gene is ubiquitously expressed and especially abundant in skeletal muscle, heart, and kidney. Baculovirus-expressed recombinant protein exhibited 5-phosphatase activities toward all of the type II substrates including D-myo-inositol (1,4,5)-trisphosphate, D-myo-inositol (1,3,4,5)-tetrakisphosphate, a 1-phosphatidyl-1D-myo-inositol 4,5-bisphosphate, and 1-phosphatidyl-1D-myo-inositol 3,4,5-trisphosphate. However, affinity towards a 1-phosphatidyl-1D-myo-inositol 4,5-bisphosphate was 6-fold more than for D-myo-inositol (1,4,5)-trisphosphate [PMID 10753883]. The protein localizes to the cytosol in regions lacking actin stress fibers [PMID 10753883]. It is thought that this protein may negatively regulate the actin cytoskeleton. Alternative splicing of this gene results in two transcript variants encoding different isoforms.
   enzyme: inositol-(1,4,5)-trisphosphate 5-phosphatase, encoded by INPP5A; evidence: experimental, PMID 8383126. Note: General Background The signalling activities of both D-myo-inositol (1,4,5)-trisphosphate and D-myo-inositol (1,3,4,5)-tetrakisphosphate are terminated by hydrolysis of their 5-phosphate groups. The inositol polyphosphate 5-phosphatases have been subdivided into four subgroups based on their size and substrate specificity [PMID 9038219, 9838104]. Type I enzymes hydrolyze only the water soluble D-myo-inositol (1,4,5)-trisphosphate and D-myo-inositol (1,3,4,5)-tetrakisphosphate [PMID 8198557, 8006039]. Type II enzymes also accept the insoluble phospholipids 1-phosphatidyl-1D-myo-inositol 3,4,5-trisphosphate and a 1-phosphatidyl-1D-myo-inositol 4,5-bisphosphate as substrates [PMID 7721860, 7556092]. Type III enzymes hydrolyze only phosphoinositides and inositol polyphosphates that have a 3-position phosphate group, such as 1-phosphatidyl-1D-myo-inositol 3,4,5-trisphosphate [PMID 7556092]. Type IV enzymes hydrolyze 1-phosphatidyl-1D-myo-inositol 3,5-bisphosphate, 1-phosphatidyl-1D-myo-inositol 3,4,5-trisphosphate, and a 1-phosphatidyl-1D-myo-inositol 4,5-bisphosphate D-myo-inositol (1,3,4,5)-tetrakisphosphate [PMID 9038219]. They do not accept water soluble cyclitols [PMID 10764818]. About This Protein Initially reported in human erythrocyte membranes, the type I inositol-1,4,5-trisphosphate 5-phosphatase was shown to be Mg+2.-dependent and inhibited by 2,3-diphospho-D-glycerate [PMID 6285891]. A human cDNA has been cloned from a brain library and expressed in E. coli [PMID 8013665]. The enzyme contains a putative C-terminal isoprenylation site (CCVVQ). Recombinant type I 5-phosphatase is a substrate of purified farnesyltransferase, suggesting therefore that the enzyme is farnesylated [PMID 8626616]. This is the most active 5-phosphatase that acts on D-myo-inositol (1,4,5)-trisphosphate and D-myo-inositol (1,3,4,5)-tetrakisphosphate [PMID 1312931, 8383126]. The HS00936 gene has been mapped to chromosomal region 10q26.3 [PMID 8808294].
   enzyme: inositol-1,4,5-trisphosphate 5-phosphatase, encoded by SYNJ1; evidence: experimental, PMID 8552192. Note: General Background The signalling activities of both D-myo-inositol (1,4,5)-trisphosphate and D-myo-inositol (1,3,4,5)-tetrakisphosphate are terminated by hydrolysis of their 5-phosphate groups. The inositol polyphosphate 5-phosphatases have been subdivided into four subgroups based on their size and substrate specificity [PMID 9038219, 9838104]. Type I enzymes hydrolyze only the water soluble D-myo-inositol (1,4,5)-trisphosphate and D-myo-inositol (1,3,4,5)-tetrakisphosphate [PMID 8198557, 8006039]. Type II enzymes also accept the insoluble phospholipids 1-phosphatidyl-1D-myo-inositol 3,4,5-trisphosphate and a 1-phosphatidyl-1D-myo-inositol 4,5-bisphosphate as substrates [PMID 7721860, 7556092]. Type III enzymes hydrolyze only phosphoinositides and inositol polyphosphates that have a 3-position phosphate group, such as 1-phosphatidyl-1D-myo-inositol 3,4,5-trisphosphate [PMID 7556092]. Type IV enzymes hydrolyze 1-phosphatidyl-1D-myo-inositol 3,5-bisphosphate, 1-phosphatidyl-1D-myo-inositol 3,4,5-trisphosphate, and a 1-phosphatidyl-1D-myo-inositol 4,5-bisphosphate D-myo-inositol (1,3,4,5)-tetrakisphosphate [PMID 9038219]. They do not accept water soluble cyclitols [PMID 10764818]. About This Protein Synaptojanin 1 was initially identified in nerve terminals and has been implicated in synaptic vesicle recycling [PMID 7982917, 8552192]. It is composed of three domains: a central inositol 5-phosphatase domain, a N-terminal domain homologous to the yeast protein Sac I and a C-terminal proline-rich region that was shown to interact with the SH3 domain of amphiphysin [PMID 8022809]. The protein was also shown to bind to the Epidermal growth factor receptor substrate 15 (Protein Eps15) [PMID 9428629]. A second isoform, synaptojanin 2, shares very little identity at the C-terminal domain [PMID 9388224, 9442075]. CHO cells transfected with synaptojanin 1 and 2 showed different subcellular localizations for the two isoforms: synaptojanin 2 was predominantly associated with the particulate fraction, while synaptojanin 1 was mainly in the soluble fraction of cell homogenates [PMID 9388224]. The HS08354 gene has been located in chromosome 21q22.2 [PMID 10773674].
   enzyme: inositol-1,4,5-trisphosphate 5-phosphatase, encoded by INPP5B; evidence: experimental, PMID 1718960. Note: General Background The signalling activities of both D-myo-inositol (1,4,5)-trisphosphate and D-myo-inositol (1,3,4,5)-tetrakisphosphate are terminated by hydrolysis of their 5-phosphate groups. The inositol polyphosphate 5-phosphatases have been subdivided into four subgroups based on their size and substrate specificity [PMID 9038219, 9838104]. Type I enzymes hydrolyze only the water soluble D-myo-inositol (1,4,5)-trisphosphate and D-myo-inositol (1,3,4,5)-tetrakisphosphate [PMID 8198557, 8006039]. Type II enzymes also accept the insoluble phospholipids 1-phosphatidyl-1D-myo-inositol 3,4,5-trisphosphate and a 1-phosphatidyl-1D-myo-inositol 4,5-bisphosphate as substrates [PMID 7721860, 7556092]. Type III enzymes hydrolyze only phosphoinositides and inositol polyphosphates that have a 3-position phosphate group, such as 1-phosphatidyl-1D-myo-inositol 3,4,5-trisphosphate [PMID 7556092]. Type IV enzymes hydrolyze 1-phosphatidyl-1D-myo-inositol 3,5-bisphosphate, 1-phosphatidyl-1D-myo-inositol 3,4,5-trisphosphate, and a 1-phosphatidyl-1D-myo-inositol 4,5-bisphosphate D-myo-inositol (1,3,4,5)-tetrakisphosphate [PMID 9038219]. They do not accept water soluble cyclitols [PMID 10764818]. About This Protein The type II inositol-1,4,5-trisphosphate 5-phosphatase was the second human isoform to be isolated from platelet lysates. The cDNA was cloned and expressed in Cos7 cells and as a TrpE fusion in E. coli [PMID 1718960], and in Sf9 insect cells [PMID 7721860]. The enzyme from mouse was shown to exist in several alternative splice forms that exhibit differential localization. The gene sequence contains a C-terminal prenylation site (CHPL), suggesting that it is isoprenylated as a mechanism for membrane attachment [PMID 7721860]. It has been demonstrated that the N-terminal region is as important as the C-terminal motif in mediating membrane association.
   enzyme: Inositol polyphosphate 5-phosphatase K, encoded by INPP5K. Note: General Background The signalling activities of both D-myo-inositol (1,4,5)-trisphosphate and D-myo-inositol (1,3,4,5)-tetrakisphosphate are terminated by hydrolysis of their 5-phosphate groups. The inositol polyphosphate 5-phosphatases have been subdivided into four subgroups based on their size and substrate specificity [PMID 9038219, 9838104]. Type I enzymes hydrolyze only the water soluble D-myo-inositol (1,4,5)-trisphosphate and D-myo-inositol (1,3,4,5)-tetrakisphosphate [PMID 8198557, 8006039]. Type II enzymes also accept the insoluble phospholipids 1-phosphatidyl-1D-myo-inositol 3,4,5-trisphosphate and a 1-phosphatidyl-1D-myo-inositol 4,5-bisphosphate as substrates [PMID 7721860, 7556092]. Type III enzymes hydrolyze only phosphoinositides and inositol polyphosphates that have a 3-position phosphate group, such as 1-phosphatidyl-1D-myo-inositol 3,4,5-trisphosphate [PMID 7556092]. Type IV enzymes hydrolyze 1-phosphatidyl-1D-myo-inositol 3,5-bisphosphate, 1-phosphatidyl-1D-myo-inositol 3,4,5-trisphosphate, and a 1-phosphatidyl-1D-myo-inositol 4,5-bisphosphate D-myo-inositol (1,3,4,5)-tetrakisphosphate [PMID 9038219]. They do not accept water soluble cyclitols [PMID 10764818]. About This Protein The cDNA encoding Skeletal muscle and Kidney-enriched Inositol Phosphatase (SKIP) was cloned and expressed in COS-7 cells [PMID 10753883]. The gene is ubiquitously expressed and especially abundant in skeletal muscle, heart, and kidney. Baculovirus-expressed recombinant protein exhibited 5-phosphatase activities toward all of the type II substrates including D-myo-inositol (1,4,5)-trisphosphate, D-myo-inositol (1,3,4,5)-tetrakisphosphate, a 1-phosphatidyl-1D-myo-inositol 4,5-bisphosphate, and 1-phosphatidyl-1D-myo-inositol 3,4,5-trisphosphate. However, affinity towards a 1-phosphatidyl-1D-myo-inositol 4,5-bisphosphate was 6-fold more than for D-myo-inositol (1,4,5)-trisphosphate [PMID 10753883]. The protein localizes to the cytosol in regions lacking actin stress fibers [PMID 10753883]. It is thought that this protein may negatively regulate the actin cytoskeleton. Alternative splicing of this gene results in two transcript variants encoding different isoforms.
   enzyme: Phosphatidylinositide phosphatase SAC2, encoded by INPP5F. Note: The HS12255 (SAC2) gene was identified based on the fact that it contains a Sac domain, a domain associated with inositol polyphosphate phosphatase activity. Unlike other mammalian Sac-containing proteins, this gene has no counterpart in yeast [PMID 11274189]. Northern analysis showed that the transcript of this gene was present in every tissue tested, but was especially high in the brain, heart, skeletal muscle, kidney, and placenta. A cDNA encoding the protein was used to generate a GST-conjugated full-length construct, which was expressed in insect cells and purified [PMID 11274189]. The recombinant protein catalyzed a 5-phosphatase reaction only with the two lipid substrates a 1-phosphatidyl-1D-myo-inositol 4,5-bisphosphate and 1-phosphatidyl-1D-myo-inositol 3,4,5-trisphosphate. These substrates are similar to those of type II inositol phosphate phosphatases, but the enzymne differs from those enzymes by the fact that soluble inositol phosphates are not recognized [PMID 11274189].
2. H2O + D-myo-inositol (1,4)-bisphosphate => 1D-myo-inositol (4)-monophosphate + phosphate (EC 3.1.3.57; 3.1.3.57-RXN)
   enzyme: inositol 1,4-bisphosphate 1-phosphatase, encoded by INPP1; evidence: experimental, PMID 8390685. Note: inositol polyphosphate 1-phosphatase hydrolyzes D-myo-inositol (1,3,4)-trisphosphate to D-myo-inositol (3,4)-bisphosphate, and D-myo-inositol (1,4)-bisphosphate to 1D-myo-inositol 4-monophosphate. A human cDNA encoding the enzyme has been isolated, cloned and expressed in NIH 3T3 fibroblasts, COS-7 cells and Escherichia coli [PMID 8390685]. Northern blot analysis demonstrated ubiquitous expression with highest levels in pancreas and kidney [PMID 8390685]. The HS07761 gene has been localized to chromosome 2 band q32 [PMID 8390685]. An association study found a connection between this gene and the bipolar disorder [PMID 11901356].
3. 1D-myo-inositol (4)-monophosphate + H2O => myo-inositol + phosphate (EC 3.1.3.25; RXN-10952)
   enzyme: myo-inositol-4-phosphate monophosphatase, encoded by IMPA2; evidence: experimental, PMID 17068342. Note: Inositol monophosphatase is a key enzyme in the synthesis of inositol, the precursor of phosphatidylinositol and polyphosphoinositides. This enzyme is the probable pharmacological target of lithium therapy, used to treat manic-depressive illness. Three isoenzymes are known in humans, encoded by HS05783, HS06822 and HS02567, although only inositol monophosphatase 1 has been shown biochemically to catalyze the dephosphorylation of inositol monophosphates with high affinity. The HS06822 gene encoding myo-inositol monophosphatase 2 has been mapped to chromosome 18p11.2. A full-length cDNA has been isolated and shared approximately 54% identity with the HS05783 gene encoding inositol monophosphatase 1 [PMID 9322233, 10822344]. myo-inositol monophosphatase 2 has a much lower affinity for monophosphorylated inositols than inositol monophosphatase 1, and it shows different expression pattern [PMID 17068342]. Like inositol monophosphatase 1, activity of IMPA2 was inhibited at high lithium and restricted magnesium concentrations [PMID 17068342]. IMPA2 forms homodimers in vivo [PMID 17068342, 17340635]. IMPA2 promoter activity is downregulated in a dose-dependent manner by lithium [PMID 15504365]. The enzyme comprises an alpha-beta protein with a five-layered sandwich of alpha-helices and beta-sheets, with overall structure similar to that of IMPA1, except for the loop regions [PMID 17340635]. The widely opened cavity of IMPA2, along with its low affinity towards monophosphate inositols, implies that the physiological substrate may be a larger compound than inositol monophosphate.
   enzyme: Inositol monophosphatase, encoded by IMPA1
   enzyme: Inositol monophosphatase 2, encoded by IMPA2
   enzyme: inositol-4-phosphate monophosphatase, encoded by BPNT2. Note: Inositol monophosphatase is a key enzyme in the synthesis of inositol, the precursor of phosphatidylinositol and polyphosphoinositides. This enzyme is the probable pharmacological target of lithium therapy, used to treat manic-depressive illness. Three isoenzymes are known in humans, encoded by HS05783, HS06822 and HS02567, although only inositol monophosphatase 1 has been shown biochemically to catalyze the dephosphorylation of inositol monophosphates with high affinity. The HS02567 gene product has not been characterized biochemically yet. Homozygous null mutants in mice are neonatal lethal with growth retardation. Mutant embryo shows craniofacial abnormalities and shortened limbs.
   enzyme: myo-inositol-4-phosphate monophosphatase, encoded by IMPA1; activated by Mg2+; evidence: experimental, PMID 17068342. Note: Inositol monophosphatase is a key enzyme in the synthesis of inositol, the precursor of phosphatidylinositol and polyphosphoinositides. This enzyme is the probable pharmacological target of lithium therapy, used to treat manic-depressive illness. Three isoenzymes are known in humans, encoded by HS05783, HS06822 and HS02567, although only inositol monophosphatase 1 has been shown biochemically to catalyze the dephosphorylation of inositol monophosphates with high affinity. A cDNA clone encoding inositol monophosphatase 1 has been isolated from a hippocampal library and expressed in bacteria, and the recombinant enzyme was purified and characterized [PMID 1377913]. Activity requires Mg2+, and is inhibited by Li+. The HS05783 gene, encoding inositol monophosphatase 1 monomer has been mapped to chromosome 8q21.13-q21.3 [PMID 9339367]. The enzyme exists as a dimer of identical subunits, each folded into a five-layered sandwich of three pairs of alpha-helices and two beta-sheets. The crystal structure has been studied [PMID 1332026, 8068621, 8718889].

Genes (13): SYNJ2, OCRL, INPPL1, INPP5J, INPP5K, INPP5A, SYNJ1, INPP5B, INPP5F, INPP1, IMPA2, IMPA1, BPNT2
